MCM22 (SGD:S000003896)
GO-CAM causal activity model. Organism: Saccharomyces cerevisiae S288C.

Annotated activities:
- MCM22 has no recorded molecular function [GO_REF:0000015]
- MCM22 acts in chromosome segregation [PMID 11782448]
- MCM22 acts in establishment of mitotic sister chromatid cohesion [PMID 19730685]
Other statements:
- MCM22 (located in kinetochore) [PMID 11782448]